One subsystem of Curated model of A. baumannii AB0057 (BioModels MODEL2406250011), a genome-scale metabolic model of Acinetobacter baumannii AB0057: 22 reactions and 31 genes.

- ammonioacetone + H2O + O2 -> Hydrogen peroxide + methylglyoxal + Ammonium in the cytoplasm. Aminoacetone:oxygen oxidoreductase(deaminating)(flavin-containing) (EC 1.4.3.21, 1.4.3.4, 1.4.3.6), encoded by g.1744.peg.1717.
- L-aspartate(1-) + ATP -> 4-Phospho-L-aspartate + ADP in the cytoplasm. aspartate kinase, irreversible, encoded by 480119.5.peg.1197.
- L-Aspartate 4-semialdehyde + NADP+ + phosphate <-> 4-Phospho-L-aspartate + H+ + NADPH in the cytoplasm. Aspartate-semialdehyde dehydrogenase (EC 1.2.1.11), encoded by 480119.5.peg.499.
- Choline + NAD+ -> betaine aldehyde + H+ + NADH in the cytoplasm. Choline dehydrogenase (EC 1.1.1.-, 1.1.1.1), encoded by g.1744.peg.3655 or g.1744.peg.1900 or g.1744.peg.1190 or g.1744.peg.2509 or g.1744.peg.3041.
- betaine aldehyde + H2O + NAD+ -> glycine betaine + 2 H+ + NADH in the cytoplasm. Betaine-aldehyde dehydrogenase (EC 1.2.1.8), encoded by g.1744.peg.3106.
- betaine aldehyde + H2O + NADP+ -> glycine betaine + 2 H+ + NADPH in the cytoplasm. Betaine-aldehyde dehydrogenase (EC 1.2.1.8), encoded by g.1744.peg.3106.
- O2 + D-proline -> 1-pyrroline-2-carboxylate + Hydrogen peroxide + H+ in the cytoplasm. pro-D[c]:oxygen oxidoreductase (deaminating) (EC 1.4.3.3), encoded by g.1744.peg.203.
- H+ + 3-hydroxypyruvate + NADH <-> D-glycerate + NAD+ in the cytoplasm. glycerate dehydrogenase (EC 1.1.1.29), encoded by g.1744.peg.1334 or g.1744.peg.1334 or g.1744.peg.1334.
- H+ + 3-hydroxypyruvate + NADPH <-> D-glycerate + NADP+ in the cytoplasm. Glycerate dehydrogenase (NADP) (EC 1.1.1.79, 1.1.1.81), encoded by g.1744.peg.1334 or g.1744.peg.1334.
- L-homoserine + NAD+ <-> L-Aspartate 4-semialdehyde + H+ + NADH in the cytoplasm. homoserine dehydrogenase (NADH) (EC 1.1.1.3), encoded by 480119.5.peg.1886 or 480119.5.peg.326.
- L-homoserine + NADP+ <-> L-Aspartate 4-semialdehyde + H+ + NADPH in the cytoplasm. Homoserine dehydrogenase (NADPH) (EC 1.1.1.3), encoded by 480119.5.peg.1886 or 480119.5.peg.326.
- ATP + L-homoserine -> ADP + H+ + O-phosphonato-L-homoserine(2-) in the cytoplasm. Homoserine kinase (EC 2.7.1.39), encoded by 480119.5.peg.3143 or 480119.5.peg.3551.
- H2O + O-phosphonato-L-homoserine(2-) -> phosphate + L-threonine in the cytoplasm. Threonine synthase (EC 4.2.3.1), encoded by 480119.5.peg.325.
- L-threonine -> 2-Oxobutanoate + Ammonium in the cytoplasm. L-threonine dehydrogenase (EC 4.3.1.19, 1.1.1.103), encoded by 480119.5.peg.2175 or 480119.5.peg.2724 or 480119.5.peg.3160.
- 3-Phospho-D-glycerate + NAD+ <-> 3-phosphonatooxypyruvate(3-) + H+ + NADH in the cytoplasm. 3-Phospho-D-glycerateNAD+ 2-oxidoreductase (EC 1.1.1.95), encoded by 480119.5.peg.3466.
- 3-phosphonatooxypyruvate(3-) + L-glutamate(1-) -> 2-Oxoglutarate + O-Phospho-L-serine in the cytoplasm. Phosphoserine transaminase (EC 2.6.1.52), encoded by 480119.5.peg.2921.
- H2O + O-Phospho-L-serine -> phosphate + L-serine in the cytoplasm. Phosphoserine phosphatase (EC 3.1.3.3), encoded by 480119.5.peg.2835 or 480119.5.peg.3143 or 480119.5.peg.3355 or 480119.5.peg.3690 or 480119.5.peg.485.
- L-serine + 5,6,7,8-Tetrahydrofolate <-> Glycine + H2O + 5,10-Methylenetetrahydrofolate in the cytoplasm. Glycine hydroxymethyltransferase, reversible (EC 2.1.2.1), encoded by 480119.5.peg.2575.
- Glycine + H+ + Lipoylprotein -> S-Aminomethyldihydrolipoylprotein + CO2 in the cytoplasm. Glycine-cleavage complex (EC 1.4.4.2), encoded by g.1744.peg.2465.
- S-Aminomethyldihydrolipoylprotein + 5,6,7,8-Tetrahydrofolate -> Dihydrolipolprotein + 5,10-Methylenetetrahydrofolate + Ammonium in the cytoplasm. Glycine cleavage complex (EC 2.1.2.10), encoded by (unknown gene and g.1744.peg.187) or g.1744.peg.2783.
- Dihydrolipolprotein + NAD+ -> H+ + Lipoylprotein + NADH in the cytoplasm. Glycine-cleavage complex (EC 1.8.1.4), encoded by g.1744.peg.2801 or (g.1744.peg.187 and g.1744.peg.2465) or unknown genes and g.1744.peg.187).
- D-serine -> Ammonium + pyruvate in the cytoplasm. d_Serine deaminase (EC 4.3.1.18), encoded by g.1744.peg.977.

Subsystem: Glycine, serine, alanine, and threonine metabolism